microRNA: hsa-miR-181d-3p
Species: Homo sapiens
Database: miRTarBase
Content: experimentally tested microRNA to target interactions; genes are those of the organism named

Weak evidence from HITS-CLIP, PMID 19536157 (4):
CCDC106, TFAP2B, SLC35E2B, SECTM1

Weak evidence from HITS-CLIP, PMID 23313552 (2):
AGAP1, TK1

Weak evidence from HITS-CLIP, PMID 23706177 (1):
INTS7

Weak evidence from HITS-CLIP, PMID 23824327 (2):
SGPP2, GPR78

Weak evidence from PAR-CLIP, PMID 20371350 (2):
- ZNF616 (zinc finger protein 616)
- MLLT1 (MLLT1 super elongation complex subunit)

Weak evidence from PAR-CLIP, PMID 23446348 (4):
- CASP16P (caspase 16, pseudogene)
- MARCHF9 (membrane associated ring-CH-type finger 9)
- PPIB (peptidylprolyl isomerase B)
- TNK2 (tyrosine kinase non receptor 2)

Weak evidence from PAR-CLIP, PMID 23592263 (4):
- C2orf72 (chromosome 2 open reading frame 72)
- PSMD3 (proteasome 26S subunit, non-ATPase 3)
- HES4 (hes family bHLH transcription factor 4)
- SLC47A1 (solute carrier family 47 member 1)

Weak evidence from PAR-CLIP, PMID 24398324 (1):
APOA1

Weak evidence from PAR-CLIP, PMID 26701625 (4):
ING4, ZCCHC3, FIBCD1, HCN2

Weak evidence from qRT-PCR, PMID 28389653 (2):
- IL1R1 (interleukin 1 receptor type 1)
- CCR1 (C-C motif chemokine receptor 1)
